Reaction pattern (SMIRKS) and its reactant and product patterns
[#6:5][C:3]([#8])([#6:2]([H])-[c:1]1[c:7][c:8][c:9](-[#8:10])[c:11][c:12]1)[c:4]1[c:13][c:14][c:15](-[#8:16])[c:17][c:18]1
[#6:5]\[#6:3](=[#6:2]/[c:1]1[c:12][c:11][c:9](-[#8:10])[c:8][c:7]1)-[c:4]1[c:13][c:14][c:15](-[#8:16])[c:17][c:18]1

Rule 1,2-bis(4-Hydroxyphenyl)-2-propanol derivative > 4,4`-Dihydroxy-alpha-methylstilbene derivative: [#6:5][C:3]([#8])([#6:2]([H])-[c:1]1[c:7][c:8][c:9](-[#8:10])[c:11][c:12]1)[c:4]1[c:13][c:14][c:15](-[#8:16])[c:17][c:18]1>>[#6:5]\[#6:3](=[#6:2]/[c:1]1[c:12][c:11][c:9](-[#8:10])[c:8][c:7]1)-[c:4]1[c:13][c:14][c:15](-[#8:16])[c:17][c:18]1